Curated chemical-gene interactions, Comparative Toxicogenomics Database
Organism: organism not stated

The compound results in decreased activity of protein:
- VEGFA (PMID 18172315)

Interactions in context:
- [the compound binds to CSK protein] which results in decreased activity of CSK protein (PMID 18172315)
- the compound inhibits the reaction [VEGFA results in increased activity of CSK protein] (PMID 18172315)

Effects on cell and tissue processes:
- the compound results in increased apoptotic process, in Cell Line, Tumor (PMID 12594536)
- the compound results in decreased regulation of mitochondrial membrane potential, in Cell Line, Tumor (PMID 12594536)
- the compound results in increased response to oxidative stress, in Cell Line, Tumor (PMID 12594536)

Compound: capsiate (MeSH C470213)
